MNXR129844: reaction in the MetaNetX namespace

Reaction: glutathione disulfide (MNXM1371191) + 2-phenylpropan-2-ol (MNXM9617) + H2O (WATER) = 2 glutathione (MNXM490899) + cumene hydroperoxide (MNXM8468)
Mass and charge balanced.
Compounds:
- glutathione disulfide (MNXM1371191; chebi:58297), C20H30N6O12S2, charge -2, SMILES [NH3+][C@@H](CCC(=O)N[C@@H](CSSC[C@H](NC(=O)CC[C@H]([NH3+])C(=O)[O-])C(=O)NCC(=O)[O-])C(=O)NCC(=O)[O-])C(=O)[O-]
- 2-phenylpropan-2-ol (MNXM9617; chebi:131607), C9H12O, charge 0, SMILES CC(C)(O)C1=CC=CC=C1
- H2O (WATER; mnx:WATER), H2O, charge 0, SMILES [H]O[H]
- glutathione (MNXM490899; chebi:57925), C10H16N3O6S, charge -1, SMILES [NH3+][C@@H](CCC(=O)N[C@@H](CS)C(=O)NCC(=O)[O-])C(=O)[O-]
- cumene hydroperoxide (MNXM8468; chebi:78673), C9H12O2, charge 0, SMILES CC(C)(OO)C1=CC=CC=C1
EC numbers: 1.11.1.9 (glutathione peroxidase); 2.5.1.18 (glutathione transferase)

The same reaction in each source database:
- Rhea 69651: cumene hydroperoxide + 2 glutathione = 2-phenylpropan-2-ol + glutathione disulfide + H2O
- SABIO-RK 10575: 2 Reduced glutathione + Cumene hydroperoxide = H2O + Oxidized glutathione + 2-Phenyl-2-propanol
